2-Acyl-1-alkyl-sn-glycero-3-phosphate
KEGG compound C05977
Also called: 1-Alkyl-2-acyl-sn-glycerol 3-phosphate

[Properties]
Formula: C4H7O7PR2

[Reactions]
2-Acyl-1-alkyl-sn-glycero-3-phosphate + H2O <=> 1-Alkyl-2-acylglycerol + Orthophosphate (R04162, EC 3.1.3.4)
Acyl-CoA + 1-Alkyl-sn-glycero-3-phosphate <=> CoA + 2-Acyl-1-alkyl-sn-glycero-3-phosphate (R04361, EC 2.3.1.-)

[Pathways]
Ether lipid metabolism (map00565)
Metabolic pathways (map01100)

[Classification]
Lipids > GP  Glycerophospholipids > GP10 Glycerophosphates > GP1002 1-alkyl,2-acylglycerophosphates

[Comment]
Generic compound in reaction hierarchy

[Cross-references]
PubChem: 8257
